Curated chemical-gene interactions, Comparative Toxicogenomics Database
Organism: Rattus norvegicus

Effects on cell and tissue processes:
- [the compound binds to Cisplatin] inhibits the reaction [Cisplatin results in increased positive regulation of cell death], in Hepatocytes, Cells, Cultured (PMID 31978392)
- [the compound binds to Cisplatin] inhibits the reaction [Cisplatin results in increased positive regulation of cell death], in Ganglia, Spinal, Neurons, Cells, Cultured (PMID 31978392)

Compound: 2,4,6-trihydroxyacetophenone (MeSH C107067)
